Heme synthesis in an organism that the file does not name
Subsystem of Published model iRS605_fixed, a genome-scale metabolic model of an organism that the file does not name. It holds 1 reaction.
The model file names no subsystems; reactions are grouped by the subsystem or pathway that their identifiers have in BiGG, VMH, KEGG or MetaCyc, so a group may be only a fragment of its pathway.

1. glutamate-1-semialdehyde aminotransferase
   L-Glutamate 1-semialdehyde => 5-Amino-4-oxopentanoate  (cytosol)